Reaction: 7 CO2 + 13 NADP(+) + 7 ACP + palmitoleoyl-[acyl-carrier protein] + 7 H2O = Acyl-[acyl-carrier protein] + 7 Malonyl-acyl-carrierprotein- + 13 NADPH
Not balanced or not checked.

The same reaction in each source database:
- ModelSEED: 13 NADPH + 13 H+ + 7 Malonyl-acyl-carrierprotein- + Acyl-[acyl-carrier protein] = 7 H2O + 13 NADP + 7 CO2 + 7 ACP + hexadecenoyl-[acyl-carrier protein]

Names: rll_500

Source identifiers: ModelSEED rxn11307
MetaNetX MNXR136604
